Organism: Trichoderma reesei (strain QM6a) (Filamentous fungus) (Hypocrea jecorina)

Member: Endo-1,4-beta-xylanase 1, gene TRIREDRAFT_74223, UniProt G0R947, EC 3.2.1.8
  Endohydrolysis of (1->4)-beta-D-xylosidic linkages in xylans.
  Location: Secreted
  Function: Glycoside hydrolase involved in the hydrolysis of xylan, a major plant cell wall hemicellulose made up of 1,4-beta-linked D-xylopyranose residues. Catalyzes the endohydrolysis of the main-chain 1,4-beta-glycosidic bonds connecting the xylose subunits yielding various xylooligosaccharides and xylose.
  Evidence for the pathway: by sequence model
Member: Endo-1,4-beta-xylanase 2, gene xyn2, UniProt G0RUP7, EC 3.2.1.8
  Endohydrolysis of (1->4)-beta-D-xylosidic linkages in xylans.
  Location: Secreted
  Evidence for the pathway: by sequence model
Member: Endo-1,4-beta-xylanase 3, gene xyn3, UniProt G0RA32, EC 3.2.1.8
  Endohydrolysis of (1->4)-beta-D-xylosidic linkages in xylans.
  Location: Secreted
  Evidence for the pathway: by sequence model

Pathway: xylan degradation (glycan degradation) in Trichoderma reesei (strain QM6a) (Filamentous fungus) (Hypocrea jecorina).
